Compound: Cerebrosterol
KEGG compound C13550
Also called: 24-Hydroxycholesterol; Cholest-5-ene-3,24-diol; (24S)-24-Hydroxycholesterol; (24S)-Cholest-5-ene-3beta,24-diol

Properties:
  Formula: C27H46O2
  Exact mass: 402.3498
  Mol weight: 402.65

Reactions:
  Cholesterol + [Reduced NADPH---hemoprotein reductase] + Oxygen <=> Cerebrosterol + [Oxidized NADPH---hemoprotein reductase] + H2O (R07207, EC 1.14.14.25)
  Cerebrosterol + [Reduced NADPH---hemoprotein reductase] + Oxygen <=> (24S)-Cholest-5-ene-3beta,7alpha,24-triol + [Oxidized NADPH---hemoprotein reductase] + H2O (R07208, EC 1.14.14.26)

Pathways:
  Primary bile acid biosynthesis (map00120)

Classification:
  Lipids > ST  Sterol lipids > ST01 Sterols > ST0101 Cholesterol and derivatives

Cross-references:
  CAS: 474-73-7
  PubChem: 7846926
  LIPIDMAPS: LMST01010019
  NIKKAJI: J637.349F
